lonidamine
Homo sapiens, Comparative Toxicogenomics Database, MeSH C016371

Lonidamine results in increased phosphorylation of protein:
- AKT1, MAPK1, MAPK3, RPS6, RPS6KB1 (PMID 21889928)
- STK11 (PMID 23041229)

Lonidamine results in decreased expression of protein:
- BCL2L1, MCL1 (PMID 21889928)
- XIAP (PMID 20605902)

Lonidamine affects the localization of protein:
- BAX (PMID 20605902)

Lonidamine results in increased activity of protein:
- BID (PMID 20605902)

Lonidamine results in decreased activity of protein:
- CFTR (PMID 15634668)

Interactions in context:
- Arsenic Trioxide inhibits the reaction [lonidamine results in increased phosphorylation of AKT1 protein] (PMID 21889928)
- lonidamine promotes the reaction [Curcumin results in decreased phosphorylation of AKT1 protein] (PMID 20605902)
- Curcumin promotes the reaction [lonidamine affects the localization of BAX protein] (PMID 20605902)
- lonidamine promotes the reaction [Curcumin affects the localization of BAX protein] (PMID 20605902)
- BCL2 protein inhibits the reaction [[Arsenic Trioxide co-treated with lonidamine] results in increased cleavage of and results in increased activity of CASP8 protein] (PMID 21889928)
- BCL2 protein inhibits the reaction [Arsenic Trioxide promotes the reaction [lonidamine results in increased cleavage of and results in increased activity of CASP9 protein]] (PMID 21889928)
- BCL2 protein inhibits the reaction [lonidamine promotes the reaction [Arsenic Trioxide results in increased cleavage of and results in increased activity of CASP9 protein]] (PMID 21889928)
- [Arsenic Trioxide co-treated with lonidamine] results in increased cleavage of and results in increased activity of BID protein (PMID 21889928)
- [Arsenic Trioxide co-treated with lonidamine] results in increased cleavage of and results in increased activity of CASP3 protein (PMID 21889928)
- [Curcumin co-treated with lonidamine] results in increased cleavage of CASP3 protein (PMID 20605902)
- [Arsenic Trioxide co-treated with lonidamine] results in increased cleavage of and results in increased activity of CASP8 protein (PMID 21889928)
- Arsenic Trioxide promotes the reaction [lonidamine results in increased cleavage of and results in increased activity of CASP9 protein] (PMID 21889928)
- [Curcumin co-treated with lonidamine] results in increased cleavage of CASP9 protein (PMID 20605902)
- lonidamine promotes the reaction [Arsenic Trioxide results in increased cleavage of and results in increased activity of CASP9 protein] (PMID 21889928)
- lonidamine results in increased cleavage of and results in increased activity of CASP9 protein (PMID 21889928)
- [lonidamine co-treated with Arsenic Trioxide] affects the localization of HTRA2 protein (PMID 21889928)
- Arsenic Trioxide inhibits the reaction [lonidamine results in increased phosphorylation of MAPK1 protein] (PMID 21889928)
- Arsenic Trioxide inhibits the reaction [lonidamine results in increased phosphorylation of MAPK3 protein] (PMID 21889928)
- Arsenic Trioxide inhibits the reaction [lonidamine results in increased phosphorylation of RPS6 protein] (PMID 21889928)
- Arsenic Trioxide inhibits the reaction [lonidamine results in increased phosphorylation of RPS6KB1 protein] (PMID 21889928)
- Arsenic Trioxide promotes the reaction [lonidamine results in decreased expression of XIAP protein] (PMID 21889928)
- Curcumin promotes the reaction [lonidamine results in decreased expression of XIAP protein] (PMID 20605902)
- lonidamine promotes the reaction [Arsenic Trioxide results in decreased expression of XIAP protein] (PMID 21889928)
- lonidamine promotes the reaction [Curcumin results in decreased expression of XIAP protein] (PMID 20605902)

Effects on cell and tissue processes:
- [Arsenic Trioxide co-treated with lonidamine] results in increased positive regulation of apoptotic process, in Cell Line, Tumor (PMID 23041229)
- [Curcumin co-treated with lonidamine] results in increased positive regulation of apoptotic process, in Cell Line, Tumor (PMID 23041229)
- [TNF protein co-treated with lonidamine] results in increased positive regulation of apoptotic process, in Cell Line, Tumor (PMID 23041229)
- Arsenic Trioxide inhibits the reaction [lonidamine results in increased positive regulation of cAMP-dependent protein kinase activity], in Cell Line, Tumor (PMID 23041229)
- lonidamine results in increased positive regulation of cAMP-dependent protein kinase activity, in Cell Line, Tumor (PMID 23041229)
